Pathways and biological processes of genes that showed differential expression during cell cycle
The S-phase-induced lncRNA SUNO1 promotes cell proliferation by controlling YAP1/Hippo signaling pathway. Qinyu Hao, et al. eLife. 2020;9:e55102. PMC7591261, SF1_2

(A) MAPK cascade from GSEA analysis of G1/S to S transition. Full results of GSEA analysis are listed in . (B) Top events from Kegg pathway analysis of DEGs from G1/S to S. Full results are listed in . (C) Gene ontology analysis showing the top enriched biological processes of M-phase-specific genes. Full results are listed in .
